probable dihydrodipicolinate synthetase (PA1254)

Organism: Pseudomonas aeruginosa PAO1
Location: Cytoplasmic
General function: metabolic process, 4-hydroxyproline catabolic process
Specific function: lyase activity, catalytic activity, 1-pyrroline-4-hydroxy-2-carboxylate deaminase activity

Gene Ontology:
Function: lyase activity; catalytic activity; 1-pyrroline-4-hydroxy-2-carboxylate deaminase activity
Process: metabolic process; 4-hydroxyproline catabolic process